Glucose metabolism and glycosylation link the gut microbiota to autoimmune diseases
Glucose metabolism and glycosylation link the gut microbiota to autoimmune diseases. Lu Wang, et al. Front Immunol. 2022;13:952398. PMC9530352, F1

Roles of carbohydrates in immune cells. Carbohydrates are involved in immune response against bacteria at the cellular level. Glycans contained in the glycocalyx of bacteria serve as pathogen-associated molecular patterns that bind with pattern recognition receptors (e.g., Toll-like receptor and mannose-binding lectin) and activate downstream immune response pathways, either promoting the expression of inflammatory genes or activating the complement cascade and eliminating pathogens. Bacteria can also be presented by antigen-presenting cells via the MHCII pathway, which requires NO to help degrade bacterial polysaccharide A into small molecules and present them to CD4+ T cells.

Automatic matches of the figure's words to Homo sapiens gene names (unchecked): MYD88, IRF5, IRF7
